MNXR148926: Dihydrochelirubine,NADPH:oxygen oxidoreductase (12-hydroxylating)

Reaction: dihydrochelirubine + H(+) + O2 + NADPH = 12-hydroxydihydrochelirubine + NADP(+) + H2O
Mass and charge balanced.
Compounds:
- dihydrochelirubine (MNXM1555; chebi:17789), C21H17NO5, charge 0, SMILES COC1=CC2=C(OCO2)C2=C1C1=C(C3=C(C=C1)C=C1OCOC1=C3)N(C)C2
- H(+) (MNXM1; mnx:PROTON), H, charge 1, SMILES [H+]
- O2 (MNXM735438; chebi:15379), O2, charge 0, SMILES O=O
- NADPH (MNXM738702; chebi:57783), C21H26N7O17P3, charge -4, SMILES NC(=O)C1=CN([C@@H]2O[C@H](COP(=O)([O-])OP(=O)([O-])OC[C@H]3O[C@@H](N4C=NC5=C4N=CN=C5N)[C@H](OP(=O)([O-])[O-])[C@@H]3O)[C@@H](O)[C@H]2O)C=CC1
- 12-hydroxydihydrochelirubine (MNXM2312; chebi:15716), C21H17NO6, charge 0, SMILES COC1=CC2=C(OCO2)C2=C1C1=C(C3=C(C=C4OCOC4=C3)C(O)=C1)N(C)C2
- NADP(+) (MNXM5; chebi:58349), C21H25N7O17P3, charge -3, SMILES NC(=O)C1=CC=C[N+]([C@@H]2O[C@H](COP(=O)([O-])OP(=O)([O-])OC[C@H]3O[C@@H](N4C=NC5=C4N=CN=C5N)[C@H](OP(=O)([O-])[O-])[C@@H]3O)[C@@H](O)[C@H]2O)=C1
- H2O (WATER; mnx:WATER), H2O, charge 0, SMILES [H]O[H]
EC numbers: 1.14.13.57 (Transferred entry: 1.14.14.101)

The same reaction in each source database:
- ModelSEED rxn03222 (Dihydrochelirubine,NADPH:oxygen oxidoreductase (12-hydroxylating); R04708; dihydrochelirubine 12-hydroxylase; dihydrochelirubine 12-monooxygenase; dihydrochelirubine,NADPH:oxygen oxidoreductase (12-hydroxylating)): NADPH + O2 + H+ + Dihydrochelirubine = H2O + NADP + 12-Hydroxychelirubine
- ModelSEED rxn17088 (dihydrochelirubine 12-hydroxylase; 1.14.13.57-RXN.v; Dihydrochelirubine,NADPH:oxygen oxidoreductase (12-hydroxylating); dihydrochelirubine 12-monooxygenase; dihydrochelirubine,NADPH:oxygen oxidoreductase (12-hydroxylating)): NADPH + O2 + H+ + Dihydrochelirubine = H2O + NADP + 12-Hydroxychelirubine
